Pathway: LPS core biosynthesis
Organism: Xanthomonas oryzae pv. oryzae (strain KACC10331 / KXO85)

Class: Bacterial outer membrane biogenesis

Member: 3-deoxy-D-manno-octulosonic acid kinase, gene kdkA (XOO1057), UniProt Q5H410, EC 2.7.1.166
  an alpha-Kdo-(2->6)-lipid IVA + ATP = a 4-O-phospho-alpha-Kdo-(2->6)-lipid IVA + ADP + H(+) [RHEA:74271]
  Location: Cell inner membrane; Peripheral membrane protein; Cytoplasmic side
  Function: Catalyzes the ATP-dependent phosphorylation of the 3-deoxy-D-manno-octulosonic acid (Kdo) residue in Kdo-lipid IV(A) at the 4-OH position.
  Evidence for the pathway: by sequence model
